MNXR158770: Steryl-Ester Acylhydrolase

Reaction: Cholesterol-Ester-7-Tetrade (MNXM1092252) + H2O (WATER) = cis-tetradec-7-enoic acid (MNXM153529) + cholesterol (MNXM726122)
Not balanced or not checked.

The same reaction in each source database:
- BiGG HMR_3688 (Steryl-Ester Acylhydrolase): H+ + Chsterol c + 7Z-Tetradecenoic Acid = H2O H2O + Cholesterol-Ester-7-Tetrade
